MNXR181708: aldehyde dehydrogenase [NAD(P)+]

Reaction: NADH + 2 H(+) + butanoate = (Z)-but-2-enol + NAD(+) + H2O
Mass and charge balanced.
EC numbers: 1.2.1.5 (aldehyde dehydrogenase [NAD(P)(+)])

The same reaction in each source database:
- ModelSEED rxn36391 (aldehyde dehydrogenase [NAD(P)+]; ALDEHYDE-DEHYDROGENASE-NADORNOP+-RXN.c.metaexp.BUTYRIC_ACID_CPD-13230_NAD_NADH; ALDH; aldehyde:NAD(P)+ oxidoreductase): H2O + NAD + (Z)-2-buten-1-ol = NADH + 2 H+ + Butyrate
